Causal activity model. Organism: Mus musculus.

1. activity of Errfi1 [mutant phenotype: PMID 25486251]
   is causally upstream of or within cholesterol homeostasis [mutant phenotype: PMID 25486251]

2. activity of Errfi1 [mutant phenotype: PMID 25486251]
   is causally upstream of or within cholesterol metabolic process [mutant phenotype: PMID 25486251]

3. activity of Errfi1 [mutant phenotype: PMID 25486251]
   is causally upstream of or within response to xenobiotic stimulus [mutant phenotype: PMID 25486251]

4. activity of Errfi1 [mutant phenotype: PMID 25486251]
   is causally upstream of or within glucose metabolic process [mutant phenotype: PMID 25486251]

5. activity of Errfi1 [mutant phenotype: PMID 25486251]
   is causally upstream of or within lipid metabolic process [mutant phenotype: PMID 25486251]

Gene products: Errfi1

Model: Errfi1 mouse PMID:25486251